Ortholog: protein ecdysoneless
KEGG ortholog K28083
Symbol: ECD

Genes in model organisms
Homo sapiens (human): ECD
Mus musculus (house mouse): Ecd
Drosophila melanogaster (fruit fly): ecd
Arabidopsis thaliana (thale cress): AT5G65490
Oryza sativa japonica (Japanese rice): 4345711
